PRPF39 (PRP39 pre-mRNA processing factor 39 homolog (S. cerevisiae))
Signalling relations curated in SPIKE. Organism: Homo sapiens.

Interacts with: ATP1A3 (IP) [PMID 16713569]